DNAL1
Organism: Homo sapiens
Identifier: Q4LDG9
Protein name: Dynein axonemal light chain 1

Regulation collected from pathway and interaction resources:
- AR (Androgen receptor) regulates transcription of DNAL1 [HTRIdb; PMID 20610535]
- FOXP3 (Forkhead box protein P3) regulates transcription of DNAL1 [HTRIdb; PMID 20554955]

Intercellular roles and location: intracellular